YJU2B (coiled-coil domain containing 130)
Signalling relations curated in SPIKE. Organism: Homo sapiens.

Interacts with: EEF1A1 (Y2H) [PMID 16169070]; ZBTB16 (Y2H) [PMID 16169070]; ZNF165 (Y2H) [PMID 16189514]; ZNF24 (Y2H) [PMID 16189514]; NINL (Y2H) [PMID 16189514]; TRAF2 (Y2H) [PMID 16189514]